LXN (latexin)
Signalling relations curated in SPIKE. Organism: Homo sapiens.

Interacts with: PHACTR3 (Y2H) [PMID 17145710]; MAGEB2 (Y2H) [PMID 17145710, 17353931]; CEP162 (IP) [PMID 17353931]; NUDC (Y2H) [PMID 17145710]; THRAP3 (Y2H) [PMID 17145710, 17353931]; CIRBP (Y2H) [PMID 17145710, 17353931]; PPM1A (Y2H) [PMID 17145710, 17353931]; CLASP2 (IP) [PMID 17353931]; PANK2 (IP) [PMID 17353931]